# variant surface glycoprotein
KEGG ortholog K14473
Symbol: VSG

Pathways:
  African trypanosomiasis (map05143)

Functional classification:
  KEGG Orthology (KO) > Brite Hierarchies > Protein families: signaling and cellular processes > Glycosylphosphatidylinositol (GPI)-anchored proteins
  Glycosylphosphatidylinositol (GPI)-anchored proteins > Antigens

References:
  Milner JD and Hajduk SL. Expression and localization of serum resistance associated protein in Trypanosoma brucei rhodesiense. Mol Biochem Parasitol 104:271-83 (1999) doi:10.1016/S0166-6851(99)00151-6
